microRNA: hsa-miR-548al
Species: Homo sapiens
Database: miRTarBase
Content: experimentally tested microRNA to target interactions; genes are those of the organism named

Weak evidence from HITS-CLIP, PMID 23313552 (1):
C1GALT1

Weak evidence from HITS-CLIP, PMID 23824327 (3):
- FAM186A (family with sequence similarity 186 member A)
- SLC29A4 (solute carrier family 29 member 4)
- WT1 (WT1 transcription factor)

Weak evidence from HITS-CLIP, PMID 24906430 (1):
- RAPGEFL1 (Rap guanine nucleotide exchange factor like 1)

Weak evidence from PAR-CLIP, PMID 20371350 (1):
MRPS18B

Weak evidence from PAR-CLIP, PMID 22012620 (2):
THUMPD3 TRIM4

Weak evidence from PAR-CLIP, PMID 22291592 (1):
- NKD2 (NKD inhibitor of Wnt signaling pathway 2)

Weak evidence from PAR-CLIP, PMID 23446348 (1):
ZNRF2

Weak evidence from PAR-CLIP, PMID 23592263 (4):
PIP4K2A, MSANTD3, EIF4G2, STX6

Weak evidence from PAR-CLIP, PMID 26701625 (1):
CAPN1

Weak evidence from PAR-CLIP, PMID 27292025 (1):
- SBK1 (SH3 domain binding kinase 1)
